# Dipeptide transport ATP-binding protein dppD (dppD, PA4505)

Organism: Pseudomonas aeruginosa PAO1
Location: Cell inner membrane; Peripheral membrane protein (Potential)
General function: Involved in nucleotide binding
Specific function: Part of the binding-protein-dependent transport system for dipeptides. Probably responsible for energy coupling to the transport system

## Reactions
Homocarnosine + Adenosine triphosphate + Water => Homocarnosine + Adenosine diphosphate + Phosphate + Hydrogen ion + ADP

## Metabolites
Adenosine triphosphate; ADP; Cysteinylglycine; D-Alanyl-D-alanine; Homocarnosine; Hydrogen ion; L-Prolinylglycine; Phosphate; Water

## Gene Ontology
Function: adenyl nucleotide binding; adenyl ribonucleotide binding; ATP binding; ATPase activity; binding; catalytic activity; hydrolase activity; hydrolase activity, acting on acid anhydrides; hydrolase activity, acting on acid anhydrides, in phosphorus-containing anhydrides; nucleoside binding; nucleoside-triphosphatase activity; nucleotide binding; peptide transporter activity; purine nucleoside binding; pyrophosphatase activity; substrate-specific transporter activity; transporter activity
Process: establishment of localization; peptide transport; transport